ANXA2 (annexin A2)
Homo sapiens, PhosphoSitePlus regulatory sites

Protein type: Calcium-binding; Lipid-binding; Motility/polarity/chemotaxis
UniProt: P07355

Modified sites with a known effect (5):
- S12 phosphorylation: HEILCKLsLEGDHST | function: molecular association, regulation; intracellular localization | process: exocytosis, inhibited | protein binding: S100A10 (disrupted) | note: regulates VWF secretion | PMID 11106498; 12962548; 21115493; 23757730
- T19 phosphorylation: SLEGDHStPPSAYGS | function: intracellular localization | PMID 20597553
- Y24 phosphorylation: HSTPPSAyGSVKAYT | function: molecular association, regulation; intracellular localization; phosphorylation | process: carcinogenesis, induced; cell growth, induced; cell motility, induced; transcription, induced; signaling pathway regulation | protein binding: Myc (induced); EGFR (induced); STAT3 (induced) | note: induces ERK1/2 phosphorylation; induces ERK1/2 signaling | PMID 15302870; 18990701; 23555942; 25136068; 26272794; 26307676; 26716413; 28130864; 28470457; 30081903; 30738042; 31113450; 32615410; 33941853; 34502195; 36229838; 38141769
- S26 phosphorylation: TPPSAYGsVKAYTNF | function: molecular association, regulation; intracellular localization | process: cell cycle regulation; cell motility, altered | protein binding: S100A10 (disrupted) | PMID 11106498; 12962548; 18412141; 21115493; 34331392
- Y42 phosphorylation: HSTPPSAyGSVKAYT | process: carcinogenesis, induced | PMID 38480477
